MNXR172550: reaction in the MetaNetX namespace

Reaction: all-trans-retinoate + 2 H(+) + O2 + NADPH = NADP(+) + 3-Hydroxyretinoic acid + H2O
Mass and charge balanced.
EC numbers: 1.14.13

The same reaction in each source database:
- SABIO-RK 14717: H+ + NADPH + O2 + Retinoate = H2O + NADP+ + 3-Hydroxyretinoic acid
